Organism: Homo sapiens
Type: enzyme
General function: Involved in immune response
Domains: MHC_I (PF00129)

Associated metabolites
Glycerylphosphorylethanolamine

Gene Ontology
Component: membrane; mhc protein complex; mhc class i protein complex; protein complex; macromolecular complex; cell part
Process: immune system process; immune response; antigen processing and presentation

References
PMID 9714480

Protein: MHC class I antigen (gene HLA-B, UniProt Q95372, HMDBP07389, locus 6p21.3)